Type: protein
Organism: Homo sapiens

Curated causal relations that act on it:
1. IKBKB (Inhibitor of nuclear factor kappa-B kinase subunit beta) up-regulates the activity of [this protein] by phosphorylation at Ser31 (RTIAAIRsFPHDNVE).
  Evidence (PMID 31009856; Homo sapiens, HEK-293 cell): We found that [this protein] was phosphorylated at the N-terminal Ser-31 by host IkappaB kinase beta (IKKbeta). In turn, [this protein] facilitated K48-linked ubiquitination and degradation of IKKbeta via the ubiquitin-proteasome pathway, resulting in remarkable inhibition of I-kappa-B-alpha (IkappaBalpha) and of p65 phosphorylation, consequently suppressing NF-kappaB activity.

Regulated entity: ASB8
Identifier: Q9H765
Protein name: Ankyrin repeat and SOCS box protein 8